iCstr1054FB23 (BioModels MODEL2304270001): Novobiocin biosynthesis
Organism: Corynebacterium striatum
2 reactions and 4 genes.

1. Prephenate dehydrogenase (PPND), EC 1.3.1.12
   Nicotinamide adenine dinucleotide + Prephenate → 3-(4-Hydroxyphenyl)pyruvate + CO2 + Nicotinamide adenine dinucleotide - reduced  (default)
   Genes: I6I11_09965
   Rhea 13869, 13870; KEGG R01728; MetaNetX MNXR103121

2. Tyrosine transaminase (TYRTA), EC 2.6.1.1, 2.6.1.5, 2.6.1.57, 2.6.1.9
   2-Oxoglutarate + L-Tyrosine ⇌ 3-(4-Hydroxyphenyl)pyruvate + L-Glutamate  (default)
   Genes: I6I11_07460 or I6I11_12095 or I6I11_12780
   Rhea 15093, 15094; KEGG R00734; MetaNetX MNXR105000

Genes: I6I11_09965, I6I11_07460, I6I11_12095, I6I11_12780